ZDB-PUB-180407-7
GO-CAM causal activity model. Organism: Danio rerio.

Activities:
1. uridylyltransferase activity, enabled by tut4 [genetic interaction, mutant phenotype: PMID 29625039]

2. uridylyltransferase activity, enabled by tut7 [genetic interaction, mutant phenotype: PMID 29625039]
Other statements:
- RNA catabolic process

Gene products: tut4, tut7